Pathway figure: Altered Bone Status in Rett Syndrome
Paper: Altered Bone Status in Rett Syndrome. Alessandra Pecorelli, et al. Life (Basel). 2021 Jun;11(6):521. PMC8230033, F1
Possible Homo sapiens genes, matched automatically to the figure's text: RUNX2, MECP2, CA1, SFRP4, WNT6, LRP4, CTNNB1, LRP6, LRP5
Possible Mus musculus genes, matched automatically to the figure's text: Runx2, Mecp2, Sfrp4, Wnt6, Lrp4, Ctnnb1, Lrp6, Lrp5

Caption: Possible insights on MeCP2 epigenetic regulation in bone-related pathways. During the canonical WNT signaling pathway, WNT ligands interact with FZD receptors and LRP co-receptors, activating the canonical WNT/β-catenin signaling cascade and leading to the transcription of WNT-responsive genes and to bone formation. SFRP4, an inhibitor of the WNT/β-catenin cascade, is epigenetically repressed by MeCP2. Thus, loss of MeCP2 or the presence of 8-OHdG-mutated nucleotide in CpG islands adjacent to the SFRP4 promoter region may induce an epigenetic de-repression of the SFRP4 gene, with consequent impairment of WNT signaling and reduction in bone formation (a). MeCP2 loss is even involved in gene downregulation of Runx2 (an essential factor for osteoblast differentiation and a direct target of canonical WNT pathway) and Opg (an important element in bone metabolism) (b). Decreased levels of MeCP2 SUMOylation, an important post-translational modification, are related to reduced Wnt6 mRNA levels (c). Then, an altered methylation status of CpG island (indicated with red flag) in the promoter region of Opg and Rankl genes has been shown to be implicated in osteoporosis pathogenesis (d). MeCP2 mut, mutated methyl-CpG binding protein 2; MeCP2 WT, wild-type methyl-CpG binding protein 2; FZD, family of frizzled receptors; LRP, low-density lipoprotein receptor-related proteins; SFRP, secreted frizzle-related protein; Runx2, Runt-related transcription factor 2; OPG, osteoprotegerin; RANKL, RANK ligand.
